Nitrate reduction (assimilation) in Shewanella woodyi (strain ATCC 51908 / MS32)

Class: Nitrogen metabolism

Member: Cytochrome c-552, gene nrfA (Swoo_0972), UniProt B1KFU9, EC 1.7.2.2
  6 Fe(III)-[cytochrome c] + NH4(+) + 2 H2O = 6 Fe(II)-[cytochrome c] + nitrite + 8 H(+) [RHEA:13089]
  Cofactors: Ca(2+), heme c
  Location: Periplasm
  Function: Catalyzes the reduction of nitrite to ammonia, consuming six electrons in the process.
  Evidence for the pathway: by sequence model
